Organism: Homo sapiens
Category: Metabolite Pathway / Drug Action

Description:
Gefitinib is an anti-EGFR drug used in the treatment of some cancers. EGFR is linked multiple signalling pathways involved in tumour growth and angiogenesis such as the Ras/Raf pathway and the PI3K/Akt pathways. These pathways ultimately lead to the activation of transcription factors such as Jun, Fos, and Myc, as well as cyclin D1, which stimulates cell growth and mitosis. Uncontrolled cell growth and mitosis leads to cancer. Gefitinib acts as an anticancer drug by binding to the intracellular tyrosine kinase domain of the EGFR and blocking its activity. This in turn inhibits downstream signalling and prevents tumour growth.

Proteins:
Epidermal growth factor receptor (EGFR, P00533)

Metabolites:
Gefitinib

Steps:
1. Transport: Gefitinib [Extracellular Space] => Gefitinib [Cytosol]

Regulation:
Inhibition (-): Epidermal growth factor receptor (EGFR) [Cell Membrane]; Gefitinib [Cytosol]; Gefitinib Inhibition of Epidermal growth factor receptor

Linked pathways:
Gefitinib Inhibition of Epidermal growth factor receptor

References:
PMID 20127143, PMID 20130423, PMID 9103388, PMID 11161793, PMID 3138233

Pathway: Gefitinib Action Pathway (SMP0000473, PW000252)